PER3P1 (Homo sapiens): relations recorded in Comparative Toxicogenomics Database

PER3P1 is affected by aflatoxin B1 [PMID 27153756]; benzo[a]pyrene [PMID 27901495].